EutR regulon
Oceanicola batsensis HTCC2597, RegPrecise 3

Biological process: Ectoine utilization
Regulator family: GntR/MocR
Regulator locus tag: OB2597_13923
Regulog: EutR - Rhodobacterales
Regulator type: Transcription factor
Size: 4 genes in 1 operons
Method: comparative genomics reconstruction; positions are relative to the first gene's start codon

Regulated operons:
- teaA-teaB-teaC-OB2597_13903. Sites: ATTGTCCT-(0)-GCGACAAT at -62 (score 7.2); TTTGACAT-(2)-TGGACAAT at -40 (score 6.1). Genes: teaA (OB2597_13918): TRAP-type C4-dicarboxylate transport system, periplasmic component; teaB (OB2597_13913): TRAP-type C4-dicarboxylate transport system, small permease component; teaC (OB2597_13908): TRAP-type C4-dicarboxylate transport system, large permease component; OB2597_13903: Universal stress protein UspA and related nucleotide-binding proteins.
